Curated chemical-gene interactions, Comparative Toxicogenomics Database
Organism: Mus musculus

The compound results in increased expression of protein:
- Cacna1h (PMID 31542421)

The compound results in increased expression of mRNA:
- Sesn2 (PMID 31054940)

Interactions in context:
- the compound deficiency inhibits the reaction [Tetradecanoylphorbol Acetate results in decreased activity of CAT protein] (PMID 14997284)
- the compound deficiency inhibits the reaction [Tetradecanoylphorbol Acetate results in decreased activity of GSR protein] (PMID 14997284)
- the compound deficiency inhibits the reaction [Tetradecanoylphorbol Acetate results in increased activity of ODC1 protein] (PMID 14997284)
- the compound inhibits the reaction [PRNP gene mutant form results in decreased abundance of Iron] (PMID 23478311)
- [Corn Oil co-treated with the compound] results in decreased activity of SOD1 protein (PMID 17194920)
- the compound promotes the reaction [Corn Oil results in decreased activity of SOD1 protein] (PMID 17194920)

Effects on cell and tissue processes:
- Acetylcysteine inhibits the reaction [the compound results in decreased iron ion homeostasis], in Plasma (PMID 31542421)
- Acetylcysteine inhibits the reaction [the compound results in decreased iron ion homeostasis], in Heart (PMID 31542421)
- Acetylcysteine inhibits the reaction [[the compound results in decreased iron ion homeostasis] which results in increased abundance of Iron], in Plasma (PMID 31542421)
- Acetylcysteine inhibits the reaction [[the compound results in decreased iron ion homeostasis] which results in increased abundance of Iron], in Heart (PMID 31542421)
- Deferiprone inhibits the reaction [the compound results in decreased iron ion homeostasis], in Plasma (PMID 31542421)
- Deferiprone inhibits the reaction [the compound results in decreased iron ion homeostasis], in Heart (PMID 31542421)
- Deferiprone inhibits the reaction [[the compound results in decreased iron ion homeostasis] which results in increased abundance of Iron], in Plasma (PMID 31542421)
- Deferiprone inhibits the reaction [[the compound results in decreased iron ion homeostasis] which results in increased abundance of Iron], in Heart (PMID 31542421)
- the compound results in decreased iron ion homeostasis, in Plasma (PMID 31542421)
- the compound results in decreased iron ion homeostasis, in Heart (PMID 31542421)
- [the compound results in decreased iron ion homeostasis] which results in increased abundance of Iron, in Plasma (PMID 31542421)
- [the compound results in decreased iron ion homeostasis] which results in increased abundance of Iron, in Heart (PMID 31542421)
- [Deferiprone co-treated with Acetylcysteine] inhibits the reaction [the compound results in decreased regulation of calcium-mediated signaling], in Heart Ventricles, Myocytes, Cardiac, Cells, Cultured (PMID 31542421)
- the compound results in decreased regulation of calcium-mediated signaling, in Heart Ventricles, Myocytes, Cardiac, Cells, Cultured (PMID 31542421)

Compound: Iron, Dietary (MeSH D019266)
